Secondary Open Angle Glaucoma
Organism: Homo sapiens
Source: DisGeNet, disease

Members (11):
ATXN2, CAV1, CAV2, FNDC3B, FOXC1, MYOC, OPTN, PTGS2, TMCO1, TXNRD2, WDR36